Ligand: scopolamine
Type: natural product, approved drug

Targets:
M1 receptor [CHRM1] (antagonist; pKi 9.0; human; PMID 12049493, 27085897)
M2 receptor [CHRM2] (antagonist; pKi 8.7; human; PMID 12049493, 1346637)
M3 receptor [CHRM3] (antagonist; pKi 9.4; human; PMID 12049493, 1346637)
M4 receptor [CHRM4] (antagonist, non-selective; pKi 9.1-9.5; human; PMID 12049493, 1346637)
M5 receptor [CHRM5] (antagonist, non-selective; pKi 8.7; human; PMID 1346637)